Reactions of a pathway with the enzymes measured for them
1. Phosphoenolpyruvate + H2O + Iminoerythrose 4-phosphate <-> Phosphate + AminoDAHP
2. NAD+ + UDP-D-glucose <-> NADH + H+ + UDP-3-ketoglucose
3. Proansamycin X <-> Rifamycin W
4. Proansamycin X <-> Protorifamycin I
5. Proansamycin X <-> 34a-Deoxy-rifamycin W
6. NAD+ + UDPglucose <-> NADH + H+ + UDP-3-ketoglucose
7. D-Ribose 5-phosphate + Aminofructose 6-phosphate <-> D-Sedoheptulose 7-phosphate + Iminoerythrose 4-phosphate
8. AminoDAHP <-> Phosphate + AminoDHQ
9. UDP-3-ketoglucose <-> UDP-kanosamine
10. Rifamycin W <-> Rifamycin W-hemiacetal
11. Rifamycin W <-> Rifamycin Z
12. Rifamycin W <-> Rifamycin B
13. Protorifamycin I <-> Rifamycin W
14. 34a-Deoxy-rifamycin W <-> Rifamycin W
15. AminoDHQ <-> H2O + AminoDHS
16. UDP-kanosamine <-> Kanosamine
17. Rifamycin W-hemiacetal <-> Demethyl-desacetyl-rifamycin S
18. Rifamycin Z <-> Demethyl-desacetyl-rifamycin S
19. AminoDHS <-> H2O + AHBA
20. ATP + Kanosamine <-> ADP + Kanosamine 6-phosphate
   kanosamine kinase (EC 2.7.1.179): Amycolatopsis mediterranei rifN (G0FS68)
21. Demethyl-desacetyl-rifamycin S <-> Demethyl-desacetyl-rifamycin SV
22. Kanosamine 6-phosphate <-> Aminofructose 6-phosphate
23. Demethyl-desacetyl-rifamycin SV <-> 27-O-Demethyl-rifamycin SV
24. 27-O-Demethyl-rifamycin SV <-> Rifamycin
25. Rifamycin <-> Rifamycin S
26. Rifamycin <-> Rifamycin B

Pathway: Biosynthesis of ansamycins (SABIO-RK).